kdr (ZFIN:ZDB-GENE-041001-112)
Organism: Danio rerio
Type: Gene Ontology causal activity model

Annotated activities:
- kdr acts causally upstream of or within blood vessel development [genetic interaction: PMID 26483474]
- kdr acts causally upstream of or within angiogenesis [genetic interaction: PMID 16617120]
- kdr has protein binding; input vegfd [physical interaction: PMID 28087639]